glycogen catabolism
Organism: Saccharomyces cerevisiae S288C
Type: Gene Ontology causal activity model
Gene products: GDB1, GPH1, PGM1, PGM2, SGA1

Steps, upstream to downstream:
1. activity of GPH1 [automatically integrated combinatorial: GO_REF:0000123]
   glycogens + hydrogenphosphate => limit dextrin + alpha-D-glucose 1-phosphate(2-) + limit dextrin [GO_REF:0000123]
   occurs in: cytosol [GO_REF:0000123]
   part of: glycogen catabolic process [GO_REF:0000123]
2. activity of GPH1 [automatically integrated combinatorial: GO_REF:0000123]
   limit dextrin + hydrogenphosphate => alpha-D-glucose 1-phosphate(2-) [GO_REF:0000123]
   occurs in: cytosol [GO_REF:0000123]
   part of: glycogen catabolic process [GO_REF:0000123]
3. phosphoglucomutase activity, enabled by PGM2 [automatically integrated combinatorial: GO_REF:0000123]
   alpha-D-glucose 1-phosphate(2-) => D-glucopyranose 6-phosphate [GO_REF:0000123]
   occurs in: cytosol [GO_REF:0000123]
   part of: glycogen catabolic process [GO_REF:0000123]
4. phosphoglucomutase activity, enabled by PGM1 [automatically integrated combinatorial: GO_REF:0000123]
   alpha-D-glucose 1-phosphate(2-) => D-glucopyranose 6-phosphate [GO_REF:0000123]
   occurs in: cytosol [GO_REF:0000123]
   part of: glycogen catabolic process [GO_REF:0000123]
5. glucan 1,4-alpha-glucosidase activity, enabled by SGA1 [automatically integrated combinatorial: GO_REF:0000123]
   water + limit dextrin => D-glucopyranose [GO_REF:0000123]
   occurs in: cytosol [GO_REF:0000123]
   part of: glycogen catabolic process [GO_REF:0000123]
6. activity of GDB1 [automatically integrated combinatorial: GO_REF:0000123]
   limit dextrin => chemical entity + limit dextrin [GO_REF:0000123]
   occurs in: cytosol [GO_REF:0000123]
   part of: glycogen catabolic process [GO_REF:0000123]
   is causally upstream of step 7 (GDB1 amylo-alpha-1,6-glucosidase activity) [automatically integrated combinatorial: GO_REF:0000123]
7. amylo-alpha-1,6-glucosidase activity, enabled by GDB1 [automatically integrated combinatorial: GO_REF:0000123]
   water + limit dextrin + unnamed entity => limit dextrin + D-glucopyranose [GO_REF:0000123]
   occurs in: cytosol [GO_REF:0000123]
   part of: glycogen catabolic process [GO_REF:0000123]
8. glucan 1,4-alpha-glucosidase activity, enabled by SGA1 [automatically integrated combinatorial: GO_REF:0000123]
   glycogens => water + glycogens + D-glucopyranose [GO_REF:0000123]
   occurs in: cytosol [GO_REF:0000123]
   part of: glycogen catabolic process [GO_REF:0000123]
9. amylo-alpha-1,6-glucosidase activity, enabled by GDB1 [automatically integrated combinatorial: GO_REF:0000123]
   glycogens => maltotetraose [GO_REF:0000123]
   occurs in: cytosol [GO_REF:0000123]
   part of: glycogen catabolic process [GO_REF:0000123]
10. activity of GDB1 [automatically integrated combinatorial: GO_REF:0000123]
   maltotetraose + D-glucopyranose => maltose + maltotriose [GO_REF:0000123]
   occurs in: cytosol [GO_REF:0000123]
   part of: glycogen catabolic process [GO_REF:0000123]